Transport, Extracellular in Saccharomyces cerevisiae (part 1 of 2)
Subsystem of Herrgård2008_MetabolicNetwork_Yeast (BioModels MODEL0072364382), a genome-scale metabolic model of Saccharomyces cerevisiae. It holds 310 reactions.

1. 2-methylbutyl transport (extracellular)
   2-methylbutyl acetate [cytoplasm] <-> 2-methylbutyl acetate [extracellular]
   Evidence: PMID 10653746

2. 2-Methylbutanal transport (extracellular)
   2-methylbutyraldehyde [cytoplasm] <-> 2-methylbutyraldehyde [extracellular]

3. 2-methyl-1-butanol transport (extracellular)
   2-methyl-1-butanol [cytoplasm] <-> 2-methyl-1-butanol [extracellular]

4. 2-methylpropanal transport (extracellular)
   2-methylpropanal [cytoplasm] <-> 2-methylpropanal [extracellular]

5. 2-phenylethanol transport
   2-phenylethanol [extracellular] <-> 2-phenylethanol [cytoplasm]

6. 2-Isopropylmalate transport, diffusion
   3-Carboxy-3-hydroxy-4-methylpentanoate [cytoplasm] <-> 3-Carboxy-3-hydroxy-4-methylpentanoate [extracellular]

7. 3-methylbutanal transport (extracellular)
   3-Methylbutanal [cytoplasm] <-> 3-Methylbutanal [extracellular]

8. 3mop trasport
   (S)-3-Methyl-2-oxopentanoate [extracellular] <-> (S)-3-Methyl-2-oxopentanoate [cytoplasm]

9. 4-Aminobenzoate mitochondrial transport via diffusion
   4-Aminobenzoate [cytoplasm] <-> 4-Aminobenzoate [extracellular]

10. 5-Aminolevulinate transport in via proton symport
   5-Amino-4-oxopentanoate [extracellular] + H+ [extracellular] <-> 5-Amino-4-oxopentanoate [cytoplasm] + H+ [cytoplasm]

11. 8-Amino-7-oxononanoate transport via proton symport
   8-Amino-7-oxononanoate [extracellular] + H+ [extracellular] <-> 8-Amino-7-oxononanoate [cytoplasm] + H+ [cytoplasm]
   Evidence: PMID 10333520

12. L-arabinitol transport via passive diffusion
   L-Arabinitol [extracellular] <-> L-Arabinitol [cytoplasm]

13. 4-aminobutyrate transport in via proton symport
   4-Aminobutanoate [extracellular] + H+ [extracellular] <-> 4-Aminobutanoate [cytoplasm] + H+ [cytoplasm]

14. 4-aminobutyrate transport in via proton symport
   4-Aminobutanoate [extracellular] + H+ [extracellular] <-> 4-Aminobutanoate [cytoplasm] + H+ [cytoplasm]

15. acetaldehyde transport
   Acetaldehyde [extracellular] <-> Acetaldehyde [cytoplasm]

16. acetic ester transport (extracellular)
   Acetic ester [cytoplasm] <-> Acetic ester [extracellular]
   Evidence: PMID 10653746

17. acetate transport via proton symport
   Acetate [extracellular] + H+ [extracellular] <-> Acetate [cytoplasm] + H+ [cytoplasm]

18. acetate transporter
   Acetate [extracellular] <-> Acetate [cytoplasm]
   Evidence: PMID 14968426

19. adenine transport in via proton symport
   Adenine [extracellular] + H+ [extracellular] <-> Adenine [cytoplasm] + H+ [cytoplasm]

20. adenine transport in via proton symport
   Adenine [extracellular] + H+ [extracellular] <-> Adenine [cytoplasm] + H+ [cytoplasm]

21. adenine transport in via proton symport
   Adenine [extracellular] + H+ [extracellular] <-> Adenine [cytoplasm] + H+ [cytoplasm]

22. adenine transport in via proton symport
   Adenine [extracellular] + H+ [extracellular] <-> Adenine [cytoplasm] + H+ [cytoplasm]

23. adenosine transport in via proton symport
   Adenosine [extracellular] + H+ [extracellular] <-> Adenosine [cytoplasm] + H+ [cytoplasm]
   Evidence: PMID 10827169

24. L-alanine transport via proton symport
   L-Alanine [extracellular] + H+ [extracellular] <-> L-Alanine [cytoplasm] + H+ [cytoplasm]

25. L-alanine transport via proton symport
   L-Alanine [extracellular] + H+ [extracellular] <-> L-Alanine [cytoplasm] + H+ [cytoplasm]

26. L-alanine transport via proton symport
   L-Alanine [extracellular] + H+ [extracellular] <-> L-Alanine [cytoplasm] + H+ [cytoplasm]

27. L-alanine transport via proton symport
   L-Alanine [extracellular] + H+ [extracellular] <-> L-Alanine [cytoplasm] + H+ [cytoplasm]

28. L-alanine transport via proton symport
   L-Alanine [extracellular] + H+ [extracellular] <-> L-Alanine [cytoplasm] + H+ [cytoplasm]

29. allantoin uniport
   Allantoin [extracellular] <-> Allantoin [cytoplasm]

30. allantoate uniport
   Allantoate [extracellular] <-> Allantoate [cytoplasm]

31. S-adenosyl-L-methionine transport in via proton symport
   S-Adenosyl-L-methionine [extracellular] + H+ [extracellular] <-> S-Adenosyl-L-methionine [cytoplasm] + H+ [cytoplasm]

32. D-arabinose transport
   D-Arabinose [extracellular] <-> D-Arabinose [cytoplasm]

33. L-arabinoase extracellular transport
   L-Arabinose [extracellular] <-> L-Arabinose [cytoplasm]

34. L-arganine transport via proton symport
   L-Arginine [extracellular] + H+ [extracellular] <-> L-Arginine [cytoplasm] + H+ [cytoplasm]

35. L-arganine transport via proton symport
   L-Arginine [extracellular] + H+ [extracellular] <-> L-Arginine [cytoplasm] + H+ [cytoplasm]

36. L-arganine transport via proton symport
   L-Arginine [extracellular] + H+ [extracellular] <-> L-Arginine [cytoplasm] + H+ [cytoplasm]

37. L-asparagine transport via proton symport
   L-Asparagine [extracellular] + H+ [extracellular] <-> L-Asparagine [cytoplasm] + H+ [cytoplasm]

38. L-asparagine transport via proton symport
   L-Asparagine [extracellular] + H+ [extracellular] <-> L-Asparagine [cytoplasm] + H+ [cytoplasm]

39. L-asparagine transport via proton symport
   L-Asparagine [extracellular] + H+ [extracellular] <-> L-Asparagine [cytoplasm] + H+ [cytoplasm]

40. L-asparagine transport via proton symport
   L-Asparagine [extracellular] + H+ [extracellular] <-> L-Asparagine [cytoplasm] + H+ [cytoplasm]

41. L-aspartate transport via proton symport
   L-Aspartate [extracellular] + H+ [extracellular] <-> L-Aspartate [cytoplasm] + H+ [cytoplasm]

42. L-aspartate transport via proton symport
   L-Aspartate [extracellular] + H+ [extracellular] <-> L-Aspartate [cytoplasm] + H+ [cytoplasm]

43. L-aspartate transport via proton symport
   L-Aspartate [extracellular] + H+ [extracellular] <-> L-Aspartate [cytoplasm] + H+ [cytoplasm]

44. ATPase, cytosolic, EC 3.6.3.6
   ATP [cytoplasm] + H2O [cytoplasm] <-> ADP [cytoplasm] + Phosphate [cytoplasm] + H+ [extracellular]

45. (R,R)-butanediol transport
   (R,R)-2,3-Butanediol [cytoplasm] <-> (R,R)-2,3-Butanediol [extracellular]
   Evidence: PMID 10938079

46. Biotin uptake
   Biotin [extracellular] + H+ [extracellular] <-> Biotin [cytoplasm] + H+ [cytoplasm]

47. choline transport via proton symport
   Choline [extracellular] + H+ [extracellular] <-> Choline [cytoplasm] + H+ [cytoplasm]

48. citrate transport via symport
   Citrate [extracellular] + H+ [extracellular] <-> Citrate [cytoplasm] + H+ [cytoplasm]

49. CO2 transporter via diffusion
   CO2 [extracellular] <-> CO2 [cytoplasm]

50. L-carnitine transport
   L-Carnitine [extracellular] <-> L-Carnitine [cytoplasm]

51. cytosine transport in via proton symport
   Cytosine [extracellular] + H+ [extracellular] <-> Cytosine [cytoplasm] + H+ [cytoplasm]

52. cytosine transport in via proton symport
   Cytosine [extracellular] + H+ [extracellular] <-> Cytosine [cytoplasm] + H+ [cytoplasm]

53. cytosine transport in via proton symport
   Cytosine [extracellular] + H+ [extracellular] <-> Cytosine [cytoplasm] + H+ [cytoplasm]

54. cytosine transport in via proton symport
   Cytosine [extracellular] + H+ [extracellular] <-> Cytosine [cytoplasm] + H+ [cytoplasm]

55. L-cysteine transport via proton symport
   L-Cysteine [extracellular] + H+ [extracellular] <-> L-Cysteine [cytoplasm] + H+ [cytoplasm]

56. L-cysteine transport via proton symport
   L-Cysteine [extracellular] + H+ [extracellular] <-> L-Cysteine [cytoplasm] + H+ [cytoplasm]

57. L-cysteine transport via proton symport
   L-Cysteine [extracellular] + H+ [extracellular] <-> L-Cysteine [cytoplasm] + H+ [cytoplasm]

58. L-cysteine transport via proton symport
   L-Cysteine [extracellular] + H+ [extracellular] <-> L-Cysteine [cytoplasm] + H+ [cytoplasm]

59. L-cysteine transport via proton symport
   L-Cysteine [extracellular] + H+ [extracellular] <-> L-Cysteine [cytoplasm] + H+ [cytoplasm]

60. L-cysteine transport via proton symport
   L-Cysteine [extracellular] + H+ [extracellular] <-> L-Cysteine [cytoplasm] + H+ [cytoplasm]

61. cytidine transport in via proton symport
   Cytidine [extracellular] + H+ [extracellular] <-> Cytidine [cytoplasm] + H+ [cytoplasm]
   Evidence: PMID 10827170

62. D-lactate transport via proton symport
   H+ [extracellular] + D-Lactate [extracellular] <-> H+ [cytoplasm] + D-Lactate [cytoplasm]

63. deoxyadenosine transport in via proton symport
   Deoxyadenosine [extracellular] + H+ [extracellular] <-> Deoxyadenosine [cytoplasm] + H+ [cytoplasm]

64. 7,8-Diaminononanoate transport via proton symport
   7,8-Diaminononanoate [extracellular] + H+ [extracellular] <-> 7,8-Diaminononanoate [cytoplasm] + H+ [cytoplasm]

65. deoxycytidine transport in via proton symport
   Deoxycytidine [extracellular] + H+ [extracellular] <-> Deoxycytidine [cytoplasm] + H+ [cytoplasm]

66. deoxyguanosine transport in via proton symport
   Deoxyguanosine [extracellular] + H+ [extracellular] <-> Deoxyguanosine [cytoplasm] + H+ [cytoplasm]

67. deoxyinosine transport in via proton symport
   Deoxyinosine [extracellular] + H+ [extracellular] <-> Deoxyinosine [cytoplasm] + H+ [cytoplasm]

68. dTTP uniport
   dTTP [extracellular] <-> dTTP [cytoplasm]

69. deoxyuridine transport in via proton symport
   Deoxyuridine [extracellular] + H+ [extracellular] <-> Deoxyuridine [cytoplasm] + H+ [cytoplasm]

70. episterol transport
   episterol [extracellular] <-> episterol [cytoplasm]
   Evidence: PMID 12077145

71. episterol transport
   episterol [extracellular] <-> episterol [cytoplasm]
   Evidence: PMID 12077145

72. ergosterol transport
   Ergosterol [extracellular] <-> Ergosterol [cytoplasm]
   Evidence: PMID 12077145

73. ergosterol transport
   Ergosterol [extracellular] <-> Ergosterol [cytoplasm]
   Evidence: PMID 12077145

74. ethanolamine transport via diffusion (extracellular)
   Ethanolamine [extracellular] <-> Ethanolamine [cytoplasm]
   Evidence: PMID 15201274

75. ethanol transport
   Ethanol [extracellular] <-> Ethanol [cytoplasm]

76. iron (II) transport
   Fe2+ [extracellular] <-> Fe2+ [cytoplasm]
   Evidence: PMID 9115232

77. fecosterol transport
   fecosterol [extracellular] <-> fecosterol [cytoplasm]
   Evidence: PMID 12077145

78. fecosterol transport
   fecosterol [extracellular] <-> fecosterol [cytoplasm]
   Evidence: PMID 12077145

79. formate transport via diffusion
   Formate [extracellular] <-> Formate [cytoplasm]

80. D-fructose transport in via proton symport
   D-Fructose [extracellular] + H+ [extracellular] <-> D-Fructose [cytoplasm] + H+ [cytoplasm]

81. D-fructose transport in via proton symport
   D-Fructose [extracellular] + H+ [extracellular] <-> D-Fructose [cytoplasm] + H+ [cytoplasm]

82. D-fructose transport in via proton symport
   D-Fructose [extracellular] + H+ [extracellular] <-> D-Fructose [cytoplasm] + H+ [cytoplasm]

83. D-fructose transport in via proton symport
   D-Fructose [extracellular] + H+ [extracellular] <-> D-Fructose [cytoplasm] + H+ [cytoplasm]

84. D-fructose transport in via proton symport
   D-Fructose [extracellular] + H+ [extracellular] <-> D-Fructose [cytoplasm] + H+ [cytoplasm]

85. D-fructose transport in via proton symport
   D-Fructose [extracellular] + H+ [extracellular] <-> D-Fructose [cytoplasm] + H+ [cytoplasm]

86. D-fructose transport in via proton symport
   D-Fructose [extracellular] + H+ [extracellular] <-> D-Fructose [cytoplasm] + H+ [cytoplasm]

87. D-fructose transport in via proton symport
   D-Fructose [extracellular] + H+ [extracellular] <-> D-Fructose [cytoplasm] + H+ [cytoplasm]

88. D-fructose transport in via proton symport
   D-Fructose [extracellular] + H+ [extracellular] <-> D-Fructose [cytoplasm] + H+ [cytoplasm]

89. D-fructose transport in via proton symport
   D-Fructose [extracellular] + H+ [extracellular] <-> D-Fructose [cytoplasm] + H+ [cytoplasm]

90. D-fructose transport in via proton symport
   D-Fructose [extracellular] + H+ [extracellular] <-> D-Fructose [cytoplasm] + H+ [cytoplasm]

91. D-fructose transport in via proton symport
   D-Fructose [extracellular] + H+ [extracellular] <-> D-Fructose [cytoplasm] + H+ [cytoplasm]

92. D-fructose transport in via proton symport
   D-Fructose [extracellular] + H+ [extracellular] <-> D-Fructose [cytoplasm] + H+ [cytoplasm]

93. D-fructose transport in via proton symport
   D-Fructose [extracellular] + H+ [extracellular] <-> D-Fructose [cytoplasm] + H+ [cytoplasm]

94. D-fructose transport in via proton symport
   D-Fructose [extracellular] + H+ [extracellular] <-> D-Fructose [cytoplasm] + H+ [cytoplasm]

95. fumarate transport via symport
   Fumarate [extracellular] + H+ [extracellular] <-> Fumarate [cytoplasm] + H+ [cytoplasm]

96. glycero-3-phosphocholine transport (extracellular to cytosol)
   sn-Glycero-3-phosphocholine [extracellular] <-> sn-Glycero-3-phosphocholine [cytoplasm]
   Evidence: PMID 15145930

97. glycero-3-phospho-1-inositol transport (extracellular to cytosol)
   sn-Glycero-3-phospho-1-inositol [extracellular] <-> sn-Glycero-3-phospho-1-inositol [cytoplasm]
   Evidence: PMID 15145930

98. D-galactose transport in via proton symport
   D-Galactose [extracellular] + H+ [extracellular] <-> D-Galactose [cytoplasm] + H+ [cytoplasm]

99. D-galactose transport in via proton symport
   D-Galactose [extracellular] + H+ [extracellular] <-> D-Galactose [cytoplasm] + H+ [cytoplasm]

100. D-galactose transport in via proton symport
   D-Galactose [extracellular] + H+ [extracellular] <-> D-Galactose [cytoplasm] + H+ [cytoplasm]

101. D-galactose transport in via proton symport
   D-Galactose [extracellular] + H+ [extracellular] <-> D-Galactose [cytoplasm] + H+ [cytoplasm]

102. D-galactose transport in via proton symport
   D-Galactose [extracellular] + H+ [extracellular] <-> D-Galactose [cytoplasm] + H+ [cytoplasm]

103. D-galactose transport in via proton symport
   D-Galactose [extracellular] + H+ [extracellular] <-> D-Galactose [cytoplasm] + H+ [cytoplasm]

104. D-glucosamine 6-phosphate uniport
   D-Glucosamine 6-phosphate [extracellular] <-> D-Glucosamine 6-phosphate [cytoplasm]

105. Glycoaldehydye transport
   Glycolaldehyde [extracellular] <-> Glycolaldehyde [cytoplasm]

106. glucose transport (uniport)
   D-Glucose [extracellular] <-> D-Glucose [cytoplasm]

107. glucose transport (uniport)
   D-Glucose [extracellular] <-> D-Glucose [cytoplasm]

108. glucose transport (uniport)
   D-Glucose [extracellular] <-> D-Glucose [cytoplasm]

109. glucose transport (uniport)
   D-Glucose [extracellular] <-> D-Glucose [cytoplasm]

110. glucose transport (uniport)
   D-Glucose [extracellular] <-> D-Glucose [cytoplasm]

111. glucose transport (uniport)
   D-Glucose [extracellular] <-> D-Glucose [cytoplasm]

112. glucose transport (uniport)
   D-Glucose [extracellular] <-> D-Glucose [cytoplasm]

113. glucose transport (uniport)
   D-Glucose [extracellular] <-> D-Glucose [cytoplasm]

114. glucose transport (uniport)
   D-Glucose [extracellular] <-> D-Glucose [cytoplasm]

115. glucose transport (uniport)
   D-Glucose [extracellular] <-> D-Glucose [cytoplasm]

116. glucose transport (uniport)
   D-Glucose [extracellular] <-> D-Glucose [cytoplasm]

117. glucose transport (uniport)
   D-Glucose [extracellular] <-> D-Glucose [cytoplasm]

118. glucose transport (uniport)
   D-Glucose [extracellular] <-> D-Glucose [cytoplasm]

119. glucose transport (uniport)
   D-Glucose [extracellular] <-> D-Glucose [cytoplasm]

120. glucose transport (uniport)
   D-Glucose [extracellular] <-> D-Glucose [cytoplasm]

121. glucose transport (uniport)
   D-Glucose [extracellular] <-> D-Glucose [cytoplasm]

122. glucose transport (uniport)
   D-Glucose [extracellular] <-> D-Glucose [cytoplasm]

123. L-glutamine transport via proton symport
   L-Glutamine [extracellular] + H+ [extracellular] <-> L-Glutamine [cytoplasm] + H+ [cytoplasm]

124. L-glutamine transport via proton symport
   L-Glutamine [extracellular] + H+ [extracellular] <-> L-Glutamine [cytoplasm] + H+ [cytoplasm]

125. L-glutamine transport via proton symport
   L-Glutamine [extracellular] + H+ [extracellular] <-> L-Glutamine [cytoplasm] + H+ [cytoplasm]

126. L-glutamine transport via proton symport
   L-Glutamine [extracellular] + H+ [extracellular] <-> L-Glutamine [cytoplasm] + H+ [cytoplasm]

127. L-glutamate transport via proton symport
   L-Glutamate [extracellular] + H+ [extracellular] <-> L-Glutamate [cytoplasm] + H+ [cytoplasm]

128. L-glutamate transport via proton symport
   L-Glutamate [extracellular] + H+ [extracellular] <-> L-Glutamate [cytoplasm] + H+ [cytoplasm]

129. L-glutamate transport via proton symport
   L-Glutamate [extracellular] + H+ [extracellular] <-> L-Glutamate [cytoplasm] + H+ [cytoplasm]

130. L-glutamate transport via proton symport
   L-Glutamate [extracellular] + H+ [extracellular] <-> L-Glutamate [cytoplasm] + H+ [cytoplasm]

131. glyoxylate transport
   Glyoxylate [cytoplasm] <-> Glyoxylate [extracellular]

132. glycine transport via proton symport
   Glycine [extracellular] + H+ [extracellular] <-> Glycine [cytoplasm] + H+ [cytoplasm]

133. glycine transport via proton symport
   Glycine [extracellular] + H+ [extracellular] <-> Glycine [cytoplasm] + H+ [cytoplasm]

134. glycine transport via proton symport
   Glycine [extracellular] + H+ [extracellular] <-> Glycine [cytoplasm] + H+ [cytoplasm]

135. glycine transport via proton symport
   Glycine [extracellular] + H+ [extracellular] <-> Glycine [cytoplasm] + H+ [cytoplasm]

136. guanosine transport in via proton symport
   Guanosine [extracellular] + H+ [extracellular] <-> Guanosine [cytoplasm] + H+ [cytoplasm]

137. oxidized glutathione uniport
   Oxidized glutathione [extracellular] <-> Oxidized glutathione [cytoplasm]

138. glutathione transport
   Reduced glutathione [extracellular] <-> Reduced glutathione [cytoplasm]
   Evidence: PMID 10788431

139. guanine transport via proton symport
   Guanine [extracellular] + H+ [extracellular] <-> Guanine [cytoplasm] + H+ [cytoplasm]

140. guanine transport via proton symport
   Guanine [extracellular] + H+ [extracellular] <-> Guanine [cytoplasm] + H+ [cytoplasm]

141. guanine transport via proton symport
   Guanine [extracellular] + H+ [extracellular] <-> Guanine [cytoplasm] + H+ [cytoplasm]

142. guanine transport via proton symport
   Guanine [extracellular] + H+ [extracellular] <-> Guanine [cytoplasm] + H+ [cytoplasm]

143. H2O transport via diffusion
   H2O [extracellular] <-> H2O [cytoplasm]
   Evidence: PMID 9765289

144. Hexadecanoate (n-C16:0) transport in via uniport
   Hexadecanoate (n-C16:0) [extracellular] <-> Hexadecanoate (n-C16:0) [cytoplasm]

145. hexadecenoate (n-C16:1) transport in via uniport
   Hexadecenoate (n-C16:1) [extracellular] <-> Hexadecenoate (n-C16:1) [cytoplasm]

146. L-histidine transport via proton symport
   H+ [extracellular] + L-Histidine [extracellular] <-> H+ [cytoplasm] + L-Histidine [cytoplasm]

147. L-histidine transport via proton symport
   H+ [extracellular] + L-Histidine [extracellular] <-> H+ [cytoplasm] + L-Histidine [cytoplasm]

148. L-histidine transport via proton symport
   H+ [extracellular] + L-Histidine [extracellular] <-> H+ [cytoplasm] + L-Histidine [cytoplasm]

149. L-histidine transport via proton symport
   H+ [extracellular] + L-Histidine [extracellular] <-> H+ [cytoplasm] + L-Histidine [cytoplasm]

150. hypoxanthine transport via proton symport
   H+ [extracellular] + Hypoxanthine [extracellular] <-> H+ [cytoplasm] + Hypoxanthine [cytoplasm]

151. Isoamyl acetate transport (extracellular)
   isoamyl acetate [cytoplasm] <-> isoamyl acetate [extracellular]
   Evidence: PMID 10653746

152. isoamyl alcohol transport (extracellular)
   Isoamyl alcohol [cytoplasm] <-> Isoamyl alcohol [extracellular]

153. Isobutyl acetate transport (extracellular)
   isobutyl acetate [cytoplasm] <-> isobutyl acetate [extracellular]
   Evidence: PMID 10653746

154. isobutyl alcohol transport (extracellular)
   isobutyl alcohol [cytoplasm] <-> isobutyl alcohol [extracellular]

155. Indoleacetaldehyde transport (extracellular)
   Indole-3-acetaldehyde [cytoplasm] <-> Indole-3-acetaldehyde [extracellular]

156. L-isoleucine transport via proton symport
   H+ [extracellular] + L-Isoleucine [extracellular] <-> H+ [cytoplasm] + L-Isoleucine [cytoplasm]

157. L-isoleucine transport via proton symport
   H+ [extracellular] + L-Isoleucine [extracellular] <-> H+ [cytoplasm] + L-Isoleucine [cytoplasm]

158. L-isoleucine transport via proton symport
   H+ [extracellular] + L-Isoleucine [extracellular] <-> H+ [cytoplasm] + L-Isoleucine [cytoplasm]

159. L-isoleucine transport via proton symport
   H+ [extracellular] + L-Isoleucine [extracellular] <-> H+ [cytoplasm] + L-Isoleucine [cytoplasm]